MNXR169181: reaction in the MetaNetX namespace

Reaction: UDP + a ganglioside GM1 + H(+) = UDP-alpha-D-galactose + a ganglioside GM2
Mass and charge balanced.

The same reaction in each source database:
- Rhea 48280: a ganglioside GM2 + UDP-alpha-D-galactose = a ganglioside GM1 + UDP + H(+)
